Analysis of hormone signaling transduction in response to CGMMV infection
Transcriptome and Metabolome Analyses Reveal That Jasmonic Acids May Facilitate the Infection of Cucumber Green Mottle Mosaic Virus in Bottle Gourd. Zhenggang Li, et al. Int J Mol Sci. 2023 Dec;24(23). PMC10706418, F5

Analysis of hormone signaling transduction in response to CGMMV infection. Joint analyses of hormone signaling pathway in response to CGMMV infection. Red blocks represent upregulated genes, green blocks represent downregulated genes, and blue blocks represent the genes which are not consistent between different replicates of each treatment. Red dot represents that the hormone is up-accumulated

Automatic matches of the figure's words to Homo sapiens gene names (unchecked): 108348016, TF, EBF2, EBF1, BAK1, BIN2, NPR1
